A KEGG module

Reaction steps:
Step 1: Phosphatidate => CDP-diacylglycerol. CTP + Phosphatidate <=> Diphosphate + CDP-diacylglycerol (R01799, EC 2.7.7.41); catalysed by phosphatidate cytidylyltransferase (CDS1, CDS2, K00981). Genes: human CDS1, CDS2; budding yeast CDS1; Arabidopsis CDS1, CDS4, CDS5, CDS2, AT4G26770; E. coli cdsA, ynbB.
Step 2: CDP-diacylglycerol => Phosphatidylserine. CDP-diacylglycerol + L-Serine <=> CMP + Phosphatidylserine (R01800, EC 2.7.8.8); catalysed by CDP-diacylglycerol---serine O-phosphatidyltransferase (pssA, K00998), CDP-diacylglycerol---serine O-phosphatidyltransferase (CHO1, pssA, K17103). Genes: budding yeast CHO1; E. coli pssA.
Step 3: Phosphatidylserine => this module. Phosphatidylserine <=> this module + CO2 (R02055, EC 4.1.1.65); catalysed by phosphatidylserine decarboxylase (psd, PISD, K01613). Genes: human PISD; budding yeast PSD2, PSD1; Arabidopsis PSD1, PSD3, PSD2; E. coli psd.

Required orthologs, block by block:
Step 1: phosphatidate cytidylyltransferase (CDS1, CDS2, K00981)
Step 2: CDP-diacylglycerol---serine O-phosphatidyltransferase (pssA, K00998) or CDP-diacylglycerol---serine O-phosphatidyltransferase (CHO1, pssA, K17103)
Step 3: phosphatidylserine decarboxylase (psd, PISD, K01613)

Logical definition:
K00981 (K00998,K17103) K01613

Organisms with the complete set:
* 6758 genomes: Bacteria 6559, Fungi 184, Other 15
* Including Saccharomyces cerevisiae (budding yeast), Escherichia coli K-12 MG1655, Bacillus subtilis subsp. subtilis 168

This module is Phosphatidylethanolamine (PE) biosynthesis, PA => PS => PE.
KEGG module M00093
Class: Pathway modules > Lipid metabolism > Lipid metabolism

Pathways:
* Glycerophospholipid metabolism (map00564)
* Metabolic pathways (map01100)
